Organism: Mus musculus

Ligands in cell-cell communication lists:
Vwf (von Willebrand factor): listed by CellTalkDB, NicheNet v1; PMID 15381249
F11 (Coagulation factor XI): listed by LIANA mouse consensus
F12 (Coagulation factor XII): listed by LIANA mouse consensus
F2 (Prothrombin): listed by NicheNet v1; predicted
F9 (Coagulation factor IX): listed by NicheNet v1; predicted

Receptor: Gp5
Protein name: Platelet glycoprotein V